Kinetic measurements of one enzymatic reaction
Arabidopsis thaliana: monodehydroascorbate reductase (NADH) (EC 1.6.5.4), MDAR5 (P92947). Source: Monodehydroascorbate reductase mediates TNT toxicity in plants (PMID 26339024).
  forward direction; tissue root; rate law Michaelis-Menten; recombinant; pH 7.6; Km(2,4,6-Trinitrotoluene) 0.000522 ± 8.1e-05 M, concentration(NADH) 0.0001 M, concentration(unknown compound) 0.0103 mg/ml, Vmax 0.002383 ± 0.0001567 mol s^-1 g^-1, concentration(2,4,6-Trinitrotoluene) 0 to 0.0015 M

Reaction: NADH + H+ + 2,4,6-Trinitrotoluene <-> NAD+ + Reduced 2,4,6-trinitrotoluene (SABIO-RK)